A human gene variant entry

Variations:
mutations; OmimVar: 120070

Networks:
Cytoskeleton in muscle cells (nt06539)
Integrin signaling (nt06548)

Diseases:
Alport syndrome (H00581)
Benign familial hematuria (H00582)

This variant is COL4A3 mutation.
KEGG variant 1285v1, Homo sapiens
Type: Loss of function
Gene: COL4A3  collagen alpha-3(IV) chain precursor

References:
Adone A and Anjankar A. Alport Syndrome: A Comprehensive Review. Cureus 15:e47129 (2023) PMID:38021591
Badenas C et al. Mutations in theCOL4A4 and COL4A3 genes cause familial benign hematuria. J Am Soc Nephrol 13:1248-1254 (2002) PMID:11961012
